A compound

Properties
* Formula: C14H22O
* Exact mass: 206.1671
* Mol weight: 206.32

This compound is 4-tert-Octylphenol.
KEGG compound C14205
Also called: 4-t-Octylphenol; 4-(1,1,3,3-Tetramethylbutyl)phenol

Cross-references
* CAS: 140-66-9
* PubChem: 7847015
* ChEBI: 34445
* PDB-CCD: 27L[PDBj]
* NIKKAJI: J1.190H
